Pathway: L-leucine biosynthesis
Organism: Clostridium botulinum (strain Alaska E43 / Type E3)

Class: Amino-acid biosynthesis

Sub-pathway: L-leucine from 3-methyl-2-oxobutanoate
Step 2 of 4: 3-isopropylmalate dehydratase large subunit, gene leuC (CLH_0303), UniProt B2UYH6, EC 4.2.1.33
  (2R,3S)-3-isopropylmalate = (2S)-2-isopropylmalate [RHEA:32287]
  Cofactors: [4Fe-4S] cluster
  Function: Catalyzes the isomerization between 2-isopropylmalate and 3-isopropylmalate, via the formation of 2-isopropylmaleate.
  Evidence for the pathway: by sequence model
Step 2 of 4: 3-isopropylmalate dehydratase small subunit, gene leuD (CLH_0304), UniProt B2UYT4, EC 4.2.1.33
  (2R,3S)-3-isopropylmalate = (2S)-2-isopropylmalate [RHEA:32287]
  Function: Catalyzes the isomerization between 2-isopropylmalate and 3-isopropylmalate, via the formation of 2-isopropylmaleate.
  Evidence for the pathway: by sequence model
